Diacylglycerol O-acyltransferase 1 (gene DGAT1, UniProt Q9ERM3, HMDBP12126); also called Acyl-CoA retinol O-fatty-acyltransferase, Diglyceride acyltransferase, ARAT, Retinol O-fatty-acyltransferase

Organism: Rattus norvegicus
EC: 2.3.1.20, 2.3.1.76
Specific function: Catalyzes the terminal and only committed step in triacylglycerol synthesis by using diacylglycerol and fatty acyl CoA as substrates. Highly expressed in epithelial cells of the small intestine and its activity is essential for the absorption of dietary fats. In liver, plays a role in esterifying exogenous fatty acids to glycerol, and is required to synthesize fat for storage (By similarity). Also present in female mammary glands, where it produces fat in the milk (By similarity). May be involved in VLDL (very low density lipoprotein) assembly (By similarity). In contrast to DGAT2 it is not essential for survival (By similarity). Functions as the major acyl-CoA retinol acyltransferase (ARAT) in the skin, where it acts to maintain retinoid homeostasis and prevent retinoid toxicity leading to skin and hair disorders (By similarity). Exhibits additional acyltransferase activities, includin acyl CoA:monoacylglycerol acyltransferase (MGAT), wax monoester and wax diester synthases (By similarity). Also able to use 1-monoalkylglycerol (1-MAkG) as an acyl acceptor for the synthesis of monoalkyl-monoacylglycerol (MAMAG) (By similarity).
Domains: MBOAT (PF03062)

Reactions:
Acyl-CoA+1,2-diacylglycerol = Coenzyme A+triacylglycerol (experimental data)
Triacylglycerol + Coenzyme A = 1,2-Diacyl-sn-glycerol + Acyl-CoA (experimental data; R02251)
Acyl-CoA+Vitamin A = Coenzyme A+Retinyl ester (experimental data; R02366)
reaction R02367 (experimental data)
reaction R08381 (experimental data)

Associated metabolites:
Diacylglycerol

Pathways:
Fat digestion and absorption (map04975); Glycerolipid metabolism (map00561); Retinol metabolism (map00830)

Gene Ontology:
Biological process: monoacylglycerol biosynthetic process; lipid storage; diacylglycerol metabolic process; insulin secretion; positive regulation of hepatic stellate cell activation; glycerolipid metabolic process; positive regulation of fatty acid oxidation; ketone body metabolic process; regulation of eating behavior; regulation of intestinal lipid absorption; regulation of vitamin A metabolic process; response to human chorionic gonadotropin; fatty acid homeostasis; triglyceride biosynthetic process; positive regulation of triglyceride biosynthetic process; very-low-density lipoprotein particle assembly; long-chain fatty-acyl-CoA metabolic process
Cellular component: endoplasmic reticulum membrane; plasma membrane; membrane; intracellular membrane-bounded organelle; integral to membrane
Molecular function: transferase activity, transferring acyl groups; retinol O-fatty-acyltransferase activity; diacylglycerol binding; identical protein binding; fatty acid binding; 2-acylglycerol O-acyltransferase activity; diacylglycerol O-acyltransferase activity; O-acyltransferase activity